Organism: Dictyostelium discoideum
Source: Gene Ontology annotations (dictyBase)

Activated targets (1):
- gskA (P51136), GSK family protein kinase: target of protein tyrosine phosphatase activator activity, author statement, PMID 12408804

Protein: carD
Regulator gene: DDB_G0277831, G-protein-coupled receptor
